Minoxidil
Homo sapiens, Comparative Toxicogenomics Database, MeSH D008914

Minoxidil results in decreased expression of mRNA:
- EREG, IL24, MET (PMID 32816093)

Minoxidil affects the expression of protein:
- REN (PMID 28811)

Minoxidil results in increased expression of mRNA:
- SLPI (PMID 32816093)

Interactions in context:
- Minoxidil binds to and results in decreased activity of REN protein (PMID 790007)
- SULT1A1 protein results in increased sulfation of Minoxidil (PMID 11181495)
- SULT1A3 protein results in increased sulfation of Minoxidil (PMID 11181495)

Effects on cell and tissue processes:
- Minoxidil results in decreased cell population proliferation, in Tenon Capsule, Fibroblasts, Cells, Cultured (PMID 8383644)
- Minoxidil results in decreased cell population proliferation, in Retinal Pigment Epithelium, Cells, Cultured (PMID 8383644)
- Minoxidil results in increased glomerular filtration, in Kidney Glomerulus (PMID 8465839)
- [Diuretics co-treated with Minoxidil co-treated with Adrenergic beta-Antagonists] results in decreased regulation of blood pressure, in Cardiovascular System (PMID 2856769)
- Minoxidil inhibits the reaction [Oxygen deficiency results in increased regulation of blood pressure], in Pulmonary Artery (PMID 16544967)
- Minoxidil promotes the reaction [Clonidine results in decreased regulation of blood pressure], in Blood Vessels (PMID 6337028)
- Minoxidil results in decreased regulation of blood pressure, in Blood Vessels (PMID 3989020, 8465839)
- Minoxidil inhibits the reaction [Clonidine results in decreased regulation of heart rate], in Heart (PMID 6337028)
